A drug

[Properties]
- Component: Cadexomer (basis), Iodine

[Efficacy]
- Antiseptic, Anti-ulcerative (skin)

Name of this drug: Cadexomer iodine (USAN)
KEGG drug D03283
Also called: Iodine and cadexomer; Iodosorb (TN)

[Classification]
- Anatomical Therapeutic Chemical (ATC) classification > D DERMATOLOGICALS > D03 PREPARATIONS FOR TREATMENT OF WOUNDS AND ULCERS > D03A CICATRIZANTS > D03AX Other cicatrizants > D03AX01 Cadexomer iodine
- Therapeutic category of drugs in Japan > 2  Agents affecting individual organs > 26  Epidermides > 269  Miscellaneous > 2699  Others

[Comment]
- Therapeutic category: 2699
- ATC code: D03AX01
- Product: D03283<JP>

[Cross-references]
- CAS: 94820-09-4
- PubChem: 17397435
